EC 2.6.1.B17: 4-hydroxyphenylglycine transaminase (BRENDA)
Synonyms: 4-hydroxyphenylglycine transaminase, HpgT, L-4-hydroxyphenylglycine transaminase, p-hydroxyphenylglycine transaminase
KEGG pathways: Biosynthesis of secondary metabolites

Protein in Amycolatopsis orientalis: hpgT (O52815) (cf. EC 2.6.1.103) [Hubbard 2000, Liu 2014]
Reaction and mechanism in Amycolatopsis orientalis: 4-hydroxybenzoylformate + L-tyrosine = (2S)-4-hydroxyphenylglycine + 4-hydroxyphenylpyruvate (biosynthetic direction) [Hubbard 2000]
Natural substrates and products in Amycolatopsis orientalis: (2S)-4-hydroxyphenylglycine + 4-hydroxyphenylpyruvate <=> 4-hydroxybenzoylformate + L-tyrosine [Hubbard 2000]; 4-hydroxybenzoylformate + L-tyrosine <=> (2S)-4-hydroxyphenylglycine + 4-hydroxyphenylpyruvate (biosynthetic direction) [Hubbard 2000]; no amino acceptors: D-4-hydroxyphenylglycine, glutamate, pyruvate, oxaloacetate [Hubbard 2000]
Substrates and products in Amycolatopsis orientalis: 4-hydroxybenzoylformate + 3-chloro-L-tyrosine -> L-4-hydroxyphenylglycine + 3-chloro-4-hydroxyphenylpyruvate [Hubbard 2000]; 4-hydroxybenzoylformate + L-phenylalanine -> (2S)-4-hydroxyphenylglycine + phenylpyruvate [Hubbard 2000]; benzoylformate + L-tyrosine -> L-phenylalanine + 4-hydroxyphenylpyruvate [Hubbard 2000]; phenylglyoxylate + L-phenylalanine -> L-phenylglycine + phenylpyruvate [Liu 2014]
Cofactors in Amycolatopsis orientalis: pyridoxal 5'-phosphate (exogenous pyridoxal 5'-phosphate is required for catalytic activity) [Hubbard 2000]
Function in Amycolatopsis orientalis: physiological function (enzyme is part of the chloroeremomycin biosynthetic cluster. Non-heme iron dioxygenase HmaS catalyzes the synthesis of L-4-hydroxymandelate from 4-hydroxyphenylpyruvate. The L-4-hydroxymandelate is subsequently converted to L-4-hydroxyphenylglycine via L-4-hydroxymandelate oxidase Hmo catalyzed conversion of L-4-hydroxymandelate to L-4-hydroxybenzoylformate followed by 4-hydroxyphenylglycine transaminase HpgT catalyzed transamination of 4-hydroxybenzoylformate to 4-hydroxyphenylglycine. The biosynthesis of L-4-hydroxyphenylglycine is proposed to be a catalytic cycle initiated by the production of 4-hydroxyphenylpyruvate) [Hubbard 2000]
Subunits in Amycolatopsis orientalis: x * 47777, calculated [Hubbard 2000]
Application in Amycolatopsis orientalis: synthesis (engineering of Escherichia coli for biosynthesis of L-phenylglycine from glucose. The enzymes HmaS (L-4-hydroxymandelate synthase), Hmo (L-4-hydroxymandelate oxidase) and HpgT (L-4-hydroxyphenylglycine transaminase) are heterologously expressed in Escherichia coli. HpgT conversing phenylglyoxylate to L-phenylglycine uses an unusual aminodonor L-phenylalanine, which releases another phenylpyruvate as the substrate of HmaS. A recycle-reaction maximizes the utilization of precursor phenylpyruvate. After deletionof tyrB and aspC, L-phenylglycine yield increases by 12.6fold. The L-phenylglycine yield is further improved by 14.9fold after enhancing hmaS expression) [Liu 2014]
Names used in Amycolatopsis orientalis: 4-hydroxyphenylglycine transaminase [Hubbard 2000]; HpgT [Hubbard 2000, Liu 2014]; p-hydroxyphenylglycine transaminase [Hubbard 2000]; L-4-hydroxyphenylglycine transaminase [Liu 2014]

References:
[Hubbard 2000] Hubbard, B.K.; Thomas, M.G.; Walsh, C.T. Biosynthesis of L-p-hydroxyphenylglycine, a non-proteinogenic amino acid constituent of peptide antibiotics (2000), Chem. Biol., 7, 931-942.
[Liu 2014] Liu, S.P.; Liu, R.X.; El-Rotail, A.A.; Ding, Z.Y.; Gu, Z.H.; Zhang, L.; Shi, G.Y. Heterologous pathway for the production of L-phenylglycine from glucose by E. coli (2014), J. Biotechnol., 186, 91-97.